Regulon: Cobalamin regulon
Organism: Ralstonia eutropha JMP134
Source: RegPrecise 3
Regulator type: RNA regulatory element
Size: 7 genes in 1 operons
Method: comparative genomics reconstruction; positions are relative to the first gene's start codon
Biological process: Cobalamin biosynthesis
Effector: Adenosylcobalamin
Regulator family: RF00174
Regulog: Cobalamin - Ralstonia

Regulated operons:
Operon btuB-btuC-btuD-btuR-cobT-cobS-cobC
  Element: CACTCGCGCACGTTC... at -322 (score 47.7)
  btuB (Reut_A0654): Outer membrane vitamin B12 receptor BtuB
  btuC (Reut_A0655): Vitamin B12 ABC transporter, permease component BtuC
  btuD (Reut_A0656): Vitamin B12 ABC transporter, ATPase component BtuD
  btuR (Reut_A0657): Cob(I)alamin adenosyltransferase (EC 2.5.1.17)
  cobT (Reut_A0658): Nicotinate-nucleotide--dimethylbenzimidazole phosphoribosyltransferase (EC 2.4.2.21)
  cobS (Reut_A0659): Cobalamin synthase
  cobC (Reut_A0660): Alpha-ribazole-5'-phosphate phosphatase (EC 3.1.3.73)
